ROCK2 (Homo sapiens): relations recorded in HumanCyc
The pairs below are inferred automatically from reactions and complexes. Any citations are for those, not for the pair itself.

ROCK2 catalyses a step that follows the step catalysed by OGA [PMID 11788610].